MNXR164992: sphingosine kinase

Reaction: ATP + a phytosphingosine = ADP + a phytosphingosine 1-phosphate
Not balanced or not checked.
Compounds:
- ATP (MNXM3; chebi:30616), C10H12N5O13P3, charge -4, SMILES NC1=NC=NC2=C1N=CN2[C@@H]1O[C@H](COP(=O)([O-])OP(=O)([O-])OP(=O)([O-])[O-])[C@@H](O)[C@H]1O
- a phytosphingosine (MNXM743997; metacycM:Phytosphingosines), C18H39NO3*, charge 1, SMILES [*]CCCCCCCCCCCCCC[C@@H](O)[C@@H](O)[C@@H]([NH3+])CO
- ADP (MNXM40333; chebi:456216), C10H12N5O10P2, charge -3, SMILES NC1=NC=NC2=C1N=CN2[C@@H]1O[C@H](COP(=O)([O-])OP(=O)([O-])[O-])[C@@H](O)[C@H]1O
- a phytosphingosine 1-phosphate (MNXM743843; metacycM:CPD-22276), C18H38NO6P*, charge -1, SMILES [*]CCCCCCCCCCCCCC[C@@H](O)[C@@H](O)[C@@H]([NH3+])COP(=O)([O-])[O-]
EC numbers: 2.7.1.91 (sphingosine kinase)

The same reaction in each source database:
- MetaCyc RXN-20648: a phytosphingosine + ATP => a phytosphingosine 1-phosphate + ADP + H+
